CPS1 (SGD:S000003708)
Organism: Saccharomyces cerevisiae S288C
Type: Gene Ontology causal activity model

Annotated activities:
- CPS1 has carboxypeptidase activity [mutant phenotype: PMID 2026161]
- CPS1 acts in metabolic process [mutant phenotype: PMID 2026161]
- CPS1 acts in protein catabolic process [mutant phenotype: PMID 2026161]
- CPS1 has zinc ion binding [automatically integrated combinatorial: PMID 30358795]
Other statements:
- CPS1 (located in fungal-type vacuole lumen) [direct assay: PMID 1569061]
- CPS1 (located in fungal-type vacuole) [high throughput direct assay: PMID 26928762]